Avermectin A1a monosaccharide
KEGG compound C11982

## Properties
Formula: C42H62O11
Exact mass: 742.4292
Mol weight: 742.93

## Reactions
Avermectin A1a aglycone + dTDP-L-oleandrose <=> Avermectin A1a monosaccharide + dTDP (R06490, EC 2.4.1.-)
Avermectin A1a monosaccharide + dTDP-L-oleandrose <=> Avermectin A1a + dTDP (R06491, EC 2.4.1.-)

## Pathways
Biosynthesis of 12-, 14- and 16-membered macrolides (map00522)
Metabolic pathways (map01100)
Biosynthesis of secondary metabolites (map01110)

## Modules
Avermectin biosynthesis, 2-methylbutanoyl-CoA/isobutyryl-CoA => 6,8a-Seco-6,8a-deoxy-5-oxoavermectin 1a/1b aglycone => avermectin A1a/B1a/A1b/B1b (M00777)

## Classification
Lipids > PK  Polyketides > PK04 Macrolides and lactone polyketides

## Cross-references
PubChem: 14143
NIKKAJI: J2.778.829G
